EC 4.1.1.39: ribulose-bisphosphate carboxylase (BRENDA) (part 11 of 12)
Reaction: 2 3-phospho-D-glycerate + 2 H+ = D-ribulose 1,5-bisphosphate + CO2 + H2O

Orr, D.; Alcantara, A.; Kapralov, M.; John Andralojc, P.; Carmo-Silva, E.; Parry, M. Surveying rubisco diversity and temperature response to improve crop photosynthetic efficiency (2016), Plant Physiol., 172, 707-717 .
Organisms: Agriophyllum squarrosum, Agrostis scabra, Agrostis stolonifera, Amphicarpaea bracteata, Anethum foeniculum, Arctagrostis latifolia, Artemisia myriantha, Artemisia vulgaris, Beta vulgaris, Blitum petiolare, Bromus anomalus, Calamagrostis arundinacea, Calamagrostis canescens, Calamagrostis foliosa, Calamagrostis nutkaensis, Calamagrostis stricta subsp. inexpansa, Chenopodiastrum murale, Chrysanthellum indicum, Citrullus ecirrhosus, Citrullus lanatus, Deschampsia danthonioides, Desmodium cinereum, Desmodium intortum, Desmodium psilocarpum, Elymus farctus, Embryophyta, Panicum dichotomiflorum, Eragrostis tef, Erythrina flabelliformis, Euphorbia helioscopia, Euphorbia microsphaera, Festuca pratensis, Flueggea suffruticosa, Glycine canescens, Glycine max, Hordeum brachyantherum, Hordeum murinum, Lablab purpureus, Lepidium campestre, Lolium giganteum, Lolium multiflorum, Lolium rigidum, Macrotyloma uniflorum, Manihot esculenta, Mercurialis annua, Musa velutina, Nicotiana tabacum, Oryza barthii x Oryza glaberrima, Oryza eichingeri, Oryza glaberrima, Oryza glumipatula, Oryza longistaminata, Oryza meridionalis, Oryza nivara, Oryza punctata, Oryza sativa Indica Group, Oryza sativa Japonica Group, Oxybasis rubra, Panicum amarum, Panicum phragmitoides, Phaseolus carteri, Phaseolus coccineus, Phaseolus lunatus, Phaseolus vulgaris, Poa palustris, Puccinellia distans, Puccinellia lemmonii, Puccinellia maritima, Puccinellia nuttalliana, Pueraria montana, Sphenostylis stenocarpa, Tephrosia candida, Tephrosia purpurea, Tephrosia rhodesica, Triticum aestivum, Triticum monococcum subsp. aegilopoides
KM: 0.0265 mM for CO2 (30°C, pH not specified in the publication) [Citrullus ecirrhosus]; 0.0265 mM for CO2 (25°C, pH not specified in the publication, presence of 21% O2) [Bromus anomalus]; 0.0266 mM for CO2 (25°C, pH not specified in the publication, presence of 21% O2) [Poa palustris, Mercurialis annua]; 0.0266 mM for CO2 (30°C, pH not specified in the publication, presence of 21% O2) [Oryza glaberrima]; 0.0267 mM for CO2 (25°C, pH not specified in the publication, presence of 21% O2) [Erythrina flabelliformis]; 0.0269 mM for CO2 (25°C, pH not specified in the publication, presence of 21% O2) [Beta vulgaris]; 0.0269 mM for CO2 (30°C, pH not specified in the publication, presence of 21% O2) [Oxybasis rubra]; 0.027 mM for CO2 (30°C, pH not specified in the publication) [Agriophyllum squarrosum]; 0.0271 mM for CO2 (20°C, pH not specified in the publication, presence of 21% O2) [Chrysanthellum indicum]; 0.0271 mM for CO2 (30°C, pH not specified in the publication, presence of 21% O2) [Euphorbia helioscopia]; 0.0272 mM for CO2 (30°C, pH not specified in the publication) [Pueraria montana]; 0.0272 mM for CO2 (25°C, pH not specified in the publication, presence of 21% O2) [Lepidium campestre]; 0.0275 mM for CO2 (20°C, pH not specified in the publication, presence of 21% O2) [Panicum phragmitoides]; 0.0276 mM for CO2 (25°C, pH not specified in the publication, presence of 21% O2) [Oryza punctata]; 0.0277 mM for CO2 (25°C, pH not specified in the publication, presence of 21% O2) [Musa velutina, Flueggea suffruticosa]; 0.0279 mM for CO2 (25°C, pH not specified in the publication, presence of 21% O2) [Hordeum brachyantherum]; 0.0279 mM for CO2 (30°C, pH not specified in the publication, presence of 21% O2) [Hordeum murinum]; 0.0281 mM for CO2 (25°C, pH not specified in the publication) [Puccinellia lemmonii, Chrysanthellum indicum]; 0.0282 mM for CO2 (25°C, pH not specified in the publication, presence of 21% O2) [Pueraria montana]; 0.0284 mM for CO2 (30°C, pH not specified in the publication, presence of 21% O2) [Phaseolus coccineus]; 0.0286 mM for CO2 (30°C, pH not specified in the publication, presence of 21% O2) [Glycine max]; 0.0287 mM for CO2 (25°C, pH not specified in the publication, presence of 21% O2) [Citrullus ecirrhosus]; 0.0287 mM for CO2 (30°C, pH not specified in the publication, presence of 21% O2) [Oryza sativa Japonica Group, Mercurialis annua]; 0.0288 mM for CO2 (25°C, pH not specified in the publication, presence of 21% O2) [Puccinellia maritima]; 0.029 mM for CO2 (25°C, pH not specified in the publication) [Amphicarpaea bracteata]; 0.0291 mM for CO2 (25°C, pH not specified in the publication) [Lolium multiflorum]; 0.0291 mM for CO2 (30°C, pH not specified in the publication) [Anethum foeniculum]; 0.0292 mM for CO2 (25°C, pH not specified in the publication, presence of 21% O2) [Calamagrostis nutkaensis]; 0.0294 mM for CO2 (20°C, pH not specified in the publication) [Panicum amarum]; 0.0294 mM for CO2 (25°C, pH not specified in the publication, presence of 21% O2) [Elymus farctus]; 0.0294 mM for CO2 (30°C, pH not specified in the publication, presence of 21% O2) [Calamagrostis nutkaensis]; 0.0295 mM for CO2 (30°C, pH not specified in the publication) [Panicum phragmitoides]; 0.0295 mM for CO2 (20°C, pH not specified in the publication, presence of 21% O2) [Artemisia myriantha]; 0.0296 mM for CO2 (25°C, pH not specified in the publication, presence of 21% O2) [Phaseolus vulgaris]; 0.0297 mM for CO2 (30°C, pH not specified in the publication) [Phaseolus vulgaris]; 0.0297 mM for CO2 (30°C, pH not specified in the publication, presence of 21% O2) [Deschampsia danthonioides, Phaseolus carteri]; 0.0299 mM for CO2 (25°C, pH not specified in the publication, presence of 21% O2) [Deschampsia danthonioides]; 0.0299 mM for CO2 (30°C, pH not specified in the publication, presence of 21% O2) [Lepidium campestre]; 0.03 mM for CO2 (20°C, pH not specified in the publication, presence of 21% O2) [Poa palustris]; 0.0301 mM for CO2 (20°C, pH not specified in the publication) [Panicum dichotomiflorum]
KM: 0.0304 mM for CO2 (25°C, pH not specified in the publication, presence of 21% O2) [Citrullus lanatus]; 0.0305 mM for CO2 (30°C, pH not specified in the publication) [Puccinellia lemmonii]; 0.0306 mM for CO2 (25°C, pH not specified in the publication, presence of 21% O2) [Triticum aestivum]; 0.0307 mM for CO2 (20°C, pH not specified in the publication, presence of 21% O2) [Lolium giganteum]; 0.0308 mM for CO2 (30°C, pH not specified in the publication, presence of 21% O2) [Lablab purpureus]; 0.0311 mM for CO2 (30°C, pH not specified in the publication, presence of 21% O2) [Sphenostylis stenocarpa]; 0.0312 mM for CO2 (25°C, pH not specified in the publication) [Lolium giganteum]; 0.0313 mM for CO2 (25°C, pH not specified in the publication, presence of 21% O2) [Agrostis scabra]; 0.0315 mM for CO2 (25°C, pH not specified in the publication, presence of 21% O2) [Hordeum murinum]; 0.0315 mM for CO2 (30°C, pH not specified in the publication, presence of 21% O2) [Puccinellia maritima]; 0.0319 mM for CO2 (25°C, pH not specified in the publication) [Artemisia vulgaris]; 0.032 mM for CO2 (30°C, pH not specified in the publication, presence of 21% O2) [Elymus farctus, Manihot esculenta]; 0.0321 mM for CO2 (30°C, pH not specified in the publication) [Lolium rigidum, Blitum petiolare]; 0.0321 mM for CO2 (30°C, pH not specified in the publication, presence of 21% O2) [Bromus anomalus, Oryza punctata]; 0.0322 mM for CO2 (30°C, pH not specified in the publication, presence of 21% O2) [Triticum aestivum]; 0.0325 mM for CO2 (30°C, pH not specified in the publication) [Festuca pratensis]; 0.0326 mM for CO2 (25°C, pH not specified in the publication, presence of 21% O2) [Calamagrostis arundinacea]; 0.0327 mM for CO2 (20°C, pH not specified in the publication, presence of 21% O2) [Panicum dichotomiflorum]; 0.0327 mM for CO2 (30°C, pH not specified in the publication, presence of 21% O2) [Euphorbia microsphaera]; 0.0329 mM for CO2 (25°C, pH not specified in the publication, presence of 21% O2) [Arctagrostis latifolia]; 0.0331 mM for CO2 (25°C, pH not specified in the publication) [Panicum amarum]; 0.0332 mM for CO2 (25°C, pH not specified in the publication, presence of 21% O2) [Nicotiana tabacum]; 0.0332 mM for CO2 (30°C, pH not specified in the publication, presence of 21% O2) [Erythrina flabelliformis]; 0.0334 mM for CO2 (25°C, pH not specified in the publication, presence of 21% O2) [Agrostis stolonifera]; 0.0335 mM for CO2 (30°C, pH not specified in the publication, presence of 21% O2) [Hordeum brachyantherum, Citrullus lanatus]; 0.0336 mM for CO2 (30°C, pH not specified in the publication) [Desmodium intortum]; 0.0337 mM for CO2 (30°C, pH not specified in the publication) [Macrotyloma uniflorum]; 0.0337 mM for CO2 (30°C, pH not specified in the publication, presence of 21% O2) [Puccinellia nuttalliana]; 0.0339 mM for CO2 (30°C, pH not specified in the publication) [Panicum amarum]; 0.0339 mM for CO2 (25°C, pH not specified in the publication, presence of 21% O2) [Puccinellia distans, Panicum phragmitoides]; 0.034 mM for CO2 (25°C, pH not specified in the publication, presence of 21% O2) [Festuca pratensis]; 0.0343 mM for CO2 (25°C, pH not specified in the publication, presence of 21% O2) [Lablab purpureus]; 0.0344 mM for CO2 (30°C, pH not specified in the publication) [Chrysanthellum indicum]; 0.0344 mM for CO2 (25°C, pH not specified in the publication, presence of 21% O2) [Puccinellia nuttalliana]; 0.0344 mM for CO2 (30°C, pH not specified in the publication, presence of 21% O2) [Agrostis scabra]; 0.0345 mM for CO2 (30°C, pH not specified in the publication) [Agrostis stolonifera]; 0.0346 mM for CO2 (25°C, pH not specified in the publication, presence of 21% O2) [Anethum foeniculum, Macrotyloma uniflorum]; 0.0349 mM for CO2 (25°C, pH not specified in the publication) [Eragrostis tef]; 0.0349 mM for CO2 (30°C, pH not specified in the publication, presence of 21% O2) [Phaseolus lunatus]; 0.0353 mM for CO2 (25°C, pH not specified in the publication, presence of 21% O2) [Artemisia myriantha]
KM: 0.0356 mM for CO2 (30°C, pH not specified in the publication, presence of 21% O2) [Calamagrostis canescens]; 0.0359 mM for CO2 (25°C, pH not specified in the publication, presence of 21% O2) [Calamagrostis foliosa]; 0.0362 mM for CO2 (20°C, pH not specified in the publication, presence of 21% O2) [Eragrostis tef]; 0.0363 mM for CO2 (25°C, pH not specified in the publication) [Panicum dichotomiflorum]; 0.0367 mM for CO2 (30°C, pH not specified in the publication) [Artemisia myriantha]; 0.0368 mM for CO2 (25°C, pH not specified in the publication, presence of 21% O2) [Lolium rigidum]; 0.0369 mM for CO2 (25°C, pH not specified in the publication, presence of 21% O2) [Puccinellia lemmonii]; 0.037 mM for CO2 (25°C, pH not specified in the publication, presence of 21% O2) [Blitum petiolare]; 0.0374 mM for CO2 (20°C, pH not specified in the publication, presence of 21% O2) [Panicum amarum]; 0.0375 mM for CO2 (30°C, pH not specified in the publication, presence of 21% O2) [Panicum amarum]; 0.0377 mM for CO2 (25°C, pH not specified in the publication, presence of 21% O2) [Euphorbia microsphaera]; 0.0377 mM for CO2 (30°C, pH not specified in the publication, presence of 21% O2) [Pueraria montana]; 0.0378 mM for CO2 (30°C, pH not specified in the publication, presence of 21% O2) [Beta vulgaris]; 0.038 mM for CO2 (30°C, pH not specified in the publication, presence of 21% O2) [Calamagrostis foliosa]; 0.0383 mM for CO2 (30°C, pH not specified in the publication) [Lolium multiflorum]; 0.0388 mM for CO2 (30°C, pH not specified in the publication, presence of 21% O2) [Chenopodiastrum murale]; 0.039 mM for CO2 (30°C, pH not specified in the publication, presence of 21% O2) [Triticum monococcum subsp. aegilopoides, Citrullus ecirrhosus]; 0.0394 mM for CO2 (30°C, pH not specified in the publication, presence of 21% O2) [Artemisia myriantha]; 0.0399 mM for CO2 (25°C, pH not specified in the publication, presence of 21% O2) [Amphicarpaea bracteata]; 0.04 mM for CO2 (30°C, pH not specified in the publication, presence of 21% O2) [Arctagrostis latifolia]; 0.0401 mM for CO2 (30°C, pH not specified in the publication) [Puccinellia distans]; 0.0405 mM for CO2 (25°C, pH not specified in the publication, presence of 21% O2) [Chenopodiastrum murale]; 0.0413 mM for CO2 (30°C, pH not specified in the publication, presence of 21% O2) [Puccinellia lemmonii]; 0.0414 mM for CO2 (25°C, pH not specified in the publication, presence of 21% O2) [Lolium multiflorum]; 0.0416 mM for CO2 (25°C, pH not specified in the publication, presence of 21% O2) [Panicum amarum]; 0.042 mM for CO2 (30°C, pH not specified in the publication, presence of 21% O2) [Panicum phragmitoides]; 0.0424 mM for CO2 (30°C, pH not specified in the publication) [Lolium giganteum]; 0.0426 mM for CO2 (25°C, pH not specified in the publication, presence of 21% O2) [Chrysanthellum indicum]; 0.0438 mM for CO2 (30°C, pH not specified in the publication, presence of 21% O2) [Nicotiana tabacum]; 0.0439 mM for CO2 (25°C, pH not specified in the publication, presence of 21% O2) [Panicum dichotomiflorum]; 0.0444 mM for CO2 (30°C, pH not specified in the publication) [Amphicarpaea bracteata]; 0.0446 mM for CO2 (30°C, pH not specified in the publication, presence of 21% O2) [Phaseolus vulgaris]; 0.0455 mM for CO2 (30°C, pH not specified in the publication, presence of 21% O2) [Lolium rigidum]; 0.0463 mM for CO2 (30°C, pH not specified in the publication, presence of 21% O2) [Anethum foeniculum]; 0.0466 mM for CO2 (25°C, pH not specified in the publication, presence of 21% O2) [Lolium giganteum]; 0.0474 mM for CO2 (30°C, pH not specified in the publication) [Panicum dichotomiflorum]; 0.0482 mM for CO2 (30°C, pH not specified in the publication, presence of 21% O2) [Festuca pratensis]; 0.0483 mM for CO2 (30°C, pH not specified in the publication, presence of 21% O2) [Agriophyllum squarrosum]; 0.0486 mM for CO2 (30°C, pH not specified in the publication, presence of 21% O2) [Blitum petiolare]; 0.0498 mM for CO2 (30°C, pH not specified in the publication) [Eragrostis tef]
KM: 0.05 mM for CO2 (30°C, pH not specified in the publication, presence of 21% O2) [Agrostis stolonifera]; 0.0501 mM for CO2 (30°C, pH not specified in the publication, presence of 21% O2) [Desmodium intortum]; 0.0517 mM for CO2 (25°C, pH not specified in the publication, presence of 21% O2) [Eragrostis tef]; 0.0521 mM for CO2 (30°C, pH not specified in the publication, presence of 21% O2) [Macrotyloma uniflorum]; 0.0522 mM for CO2 (30°C, pH not specified in the publication, presence of 21% O2) [Chrysanthellum indicum]; 0.0531 mM for CO2 (30°C, pH not specified in the publication, presence of 21% O2) [Puccinellia distans]; 0.0535 mM for CO2 (30°C, pH not specified in the publication, presence of 21% O2) [Amphicarpaea bracteata]; 0.0549 mM for CO2 (25°C, pH not specified in the publication, presence of 21% O2) [Artemisia vulgaris]; 0.0557 mM for CO2 (30°C, pH not specified in the publication, presence of 21% O2) [Lolium multiflorum]; 0.0582 mM for CO2 (30°C, pH not specified in the publication, presence of 21% O2) [Panicum dichotomiflorum]; 0.0621 mM for CO2 (30°C, pH not specified in the publication) [Artemisia vulgaris]; 0.0633 mM for CO2 (30°C, pH not specified in the publication, presence of 21% O2) [Lolium giganteum]; 0.0675 mM for CO2 (30°C, pH not specified in the publication, presence of 21% O2) [Eragrostis tef]; 0.0676 mM for O2 (25°C, pH not specified in the publication) [Puccinellia maritima]; 0.0809 mM for CO2 (30°C, pH not specified in the publication, presence of 21% O2) [Artemisia vulgaris]; 0.168 mM for O2 (20°C, pH not specified in the publication) [Elymus farctus]; 0.264 mM for O2 (20°C, pH not specified in the publication) [Desmodium intortum]; 0.269 mM for O2 (25°C, pH not specified in the publication) [Oryza sativa Indica Group]; 0.284 mM for O2 (30°C, pH not specified in the publication) [Desmodium cinereum]; 0.29 mM for O2 (20°C, pH not specified in the publication) [Agriophyllum squarrosum]; 0.297 mM for O2 (30°C, pH not specified in the publication) [Oxybasis rubra]; 0.3 mM for O2 (25°C, pH not specified in the publication) [Elymus farctus]; 0.311 mM for O2 (25°C, pH not specified in the publication) [Oryza nivara]; 0.311 mM for O2 (20°C, pH not specified in the publication) [Mercurialis annua]; 0.317 mM for O2 (30°C, pH not specified in the publication) [Phaseolus carteri]; 0.328 mM for O2 (30°C, pH not specified in the publication) [Calamagrostis foliosa]; 0.33 mM for O2 (25°C, pH not specified in the publication) [Calamagrostis foliosa]; 0.333 mM for O2 (25°C, pH not specified in the publication) [Tephrosia purpurea]; 0.336 mM for O2 (25°C, pH not specified in the publication) [Lepidium campestre]; 0.336 mM for O2 (20°C, pH not specified in the publication) [Artemisia vulgaris]; 0.337 mM for O2 (30°C, pH not specified in the publication) [Lepidium campestre]; 0.339 mM for O2 (25°C, pH not specified in the publication) [Agriophyllum squarrosum]; 0.34 mM for O2 (20°C, pH not specified in the publication) [Citrullus lanatus]; 0.342 mM for O2 (25°C, pH not specified in the publication) [Oryza punctata]; 0.344 mM for O2 (30°C, pH not specified in the publication) [Chenopodiastrum murale]; 0.346 mM for O2 (25°C, pH not specified in the publication) [Oxybasis rubra]; 0.349 mM for O2 (30°C, pH not specified in the publication) [Oryza sativa Indica Group]; 0.354 mM for O2 (25°C, pH not specified in the publication) [Chenopodiastrum murale]; 0.358 mM for O2 (30°C, pH not specified in the publication) [Musa velutina, Beta vulgaris]; 0.366 mM for O2 (30°C, pH not specified in the publication) [Mercurialis annua]; 0.371 mM for O2 (25°C, pH not specified in the publication) [Hordeum brachyantherum]; 0.371 mM for O2 (20°C, pH not specified in the publication) [Euphorbia helioscopia]; 0.374 mM for O2 (30°C, pH not specified in the publication) [Agriophyllum squarrosum]; 0.378 mM for O2 (30°C, pH not specified in the publication) [Lablab purpureus]; 0.38 mM for O2 (20°C, pH not specified in the publication) [Phaseolus vulgaris]
KM: 0.382 mM for O2 (25°C, pH not specified in the publication) [Oryza meridionalis]; 0.385 mM for O2 (20°C, pH not specified in the publication) [Hordeum brachyantherum]; 0.388 mM for O2 (20°C, pH not specified in the publication) [Puccinellia distans]; 0.39 mM for O2 (30°C, pH not specified in the publication) [Citrullus lanatus]; 0.394 mM for O2 (25°C, pH not specified in the publication) [Desmodium intortum]; 0.396 mM for O2 (20°C, pH not specified in the publication) [Lepidium campestre]; 0.401 mM for O2 (25°C, pH not specified in the publication) [Beta vulgaris]; 0.402 mM for O2 (30°C, pH not specified in the publication) [Oryza punctata]; 0.403 mM for O2 (25°C, pH not specified in the publication) [Desmodium cinereum]; 0.403 mM for O2 (30°C, pH not specified in the publication) [Oryza glumipatula]; 0.405 mM for O2 (30°C, pH not specified in the publication) [Nicotiana tabacum]; 0.406 mM for O2 (20°C, pH not specified in the publication) [Macrotyloma uniflorum]; 0.414 mM for O2 (30°C, pH not specified in the publication) [Oryza sativa Japonica Group]; 0.417 mM for O2 (25°C, pH not specified in the publication) [Mercurialis annua]; 0.417 mM for O2 (20°C, pH not specified in the publication) [Chenopodiastrum murale]; 0.422 mM for O2 (25°C, pH not specified in the publication) [Phaseolus carteri]; 0.426 mM for O2 (30°C, pH not specified in the publication) [Macrotyloma uniflorum]; 0.427 mM for O2 (30°C, pH not specified in the publication) [Sphenostylis stenocarpa]; 0.428 mM for O2 (20°C, pH not specified in the publication) [Calamagrostis foliosa]; 0.429 mM for O2 (20°C, pH not specified in the publication) [Oryza punctata]; 0.436 mM for O2 (30°C, pH not specified in the publication) [Tephrosia purpurea]; 0.437 mM for O2 (30°C, pH not specified in the publication) [Phaseolus coccineus]; 0.438 mM for O2 (30°C, pH not specified in the publication) [Tephrosia candida]; 0.441 mM for O2 (30°C, pH not specified in the publication) [Euphorbia helioscopia]; 0.443 mM for O2 (20°C, pH not specified in the publication) [Oryza sativa Indica Group]; 0.447 mM for O2 (30°C, pH not specified in the publication) [Lolium rigidum]; 0.447 mM for O2 (20°C, pH not specified in the publication) [Oxybasis rubra]; 0.451 mM for O2 (30°C, pH not specified in the publication) [Blitum petiolare]; 0.452 mM for O2 (25°C, pH not specified in the publication) [Nicotiana tabacum, Desmodium psilocarpum]; 0.453 mM for O2 (25°C, pH not specified in the publication) [Euphorbia helioscopia]; 0.462 mM for O2 (30°C, pH not specified in the publication) [Arctagrostis latifolia]; 0.463 mM for O2 (25°C, pH not specified in the publication) [Phaseolus vulgaris]; 0.469 mM for O2 (25°C, pH not specified in the publication) [Oryza sativa Japonica Group]; 0.47-1 mM for O2 (20°C, pH not specified in the publication) [Desmodium cinereum]; 0.474 mM for O2 (30°C, pH not specified in the publication) [Oryza nivara]; 0.475 mM for O2 (30°C, pH not specified in the publication) [Bromus anomalus]; 0.479 mM for O2 (25°C, pH not specified in the publication) [Oryza barthii x Oryza glaberrima]; 0.48 mM for O2 (30°C, pH not specified in the publication) [Oryza glaberrima]; 0.481 mM for O2 (25°C, pH not specified in the publication) [Tephrosia candida]; 0.482 mM for O2 (30°C, pH not specified in the publication) [Manihot esculenta]; 0.484 mM for O2 (25°C, pH not specified in the publication) [Oryza glumipatula]; 0.487 mM for O2 (20°C, pH not specified in the publication) [Oryza sativa Japonica Group]; 0.488 mM for O2 (25°C, pH not specified in the publication) [Puccinellia distans]; 0.49-2 mM for O2 (20°C, pH not specified in the publication) [Tephrosia purpurea]; 0.491 mM for O2 (25°C, pH not specified in the publication) [Phaseolus coccineus]; 0.494 mM for O2 (25°C, pH not specified in the publication) [Bromus anomalus]; 0.497 mM for O2 (25°C, pH not specified in the publication) [Arctagrostis latifolia]; 0.502 mM for O2 (30°C, pH not specified in the publication) [Phaseolus vulgaris]
KM: 0.504 mM for O2 (30°C, pH not specified in the publication) [Oryza meridionalis]; 0.506 mM for O2 (30°C, pH not specified in the publication) [Chrysanthellum indicum]; 0.51 mM for O2 (25°C, pH not specified in the publication) [Citrullus lanatus]; 0.511 mM for O2 (25°C, pH not specified in the publication) [Hordeum murinum]; 0.512 mM for O2 (25°C, pH not specified in the publication) [Anethum foeniculum]; 0.518 mM for O2 (20°C, pH not specified in the publication) [Glycine max]; 0.519 mM for O2 (25°C, pH not specified in the publication) [Macrotyloma uniflorum]; 0.519 mM for O2 (30°C, pH not specified in the publication) [Hordeum brachyantherum]; 0.52 mM for O2 (25°C, pH not specified in the publication) [Lolium rigidum]; 0.529 mM for O2 (20°C, pH not specified in the publication) [Phaseolus lunatus]; 0.53 mM for O2 (30°C, pH not specified in the publication) [Desmodium psilocarpum]; 0.531 mM for O2 (30°C, pH not specified in the publication) [Oryza longistaminata]; 0.532 mM for O2 (30°C, pH not specified in the publication) [Citrullus ecirrhosus]; 0.534 mM for O2 (20°C, pH not specified in the publication) [Desmodium psilocarpum]; 0.537 mM for O2 (25°C, pH not specified in the publication) [Phaseolus lunatus]; 0.539 mM for O2 (30°C, pH not specified in the publication) [Triticum aestivum, Triticum monococcum subsp. aegilopoides]; 0.539 mM for O2 (20°C, pH not specified in the publication) [Artemisia myriantha]; 0.544 mM for O2 (25°C, pH not specified in the publication) [Citrullus ecirrhosus]; 0.545 mM for O2 (30°C, pH not specified in the publication) [Desmodium intortum]; 0.546 mM for O2 (25°C, pH not specified in the publication) [Euphorbia microsphaera]; 0.547 mM for O2 (25°C, pH not specified in the publication) [Flueggea suffruticosa]; 0.549 mM for O2 (30°C, pH not specified in the publication) [Elymus farctus, Anethum foeniculum, Glycine max]; 0.551 mM for O2 (20°C, pH not specified in the publication) [Lablab purpureus]; 0.552 mM for O2 (20°C, pH not specified in the publication) [Oryza meridionalis]; 0.553 mM for O2 (30°C, pH not specified in the publication) [Agrostis scabra]; 0.556 mM for O2 (25°C, pH not specified in the publication) [Lablab purpureus]; 0.556 mM for O2 (30°C, pH not specified in the publication) [Phaseolus lunatus]; 0.564 mM for O2 (25°C, pH not specified in the publication) [Musa velutina]; 0.565 mM for O2 (25°C, pH not specified in the publication) [Tephrosia rhodesica]; 0.566 mM for O2 (25°C, pH not specified in the publication) [Manihot esculenta]; 0.569 mM for O2 (20°C, pH not specified in the publication) [Phaseolus carteri]; 0.573 mM for O2 (20°C, pH not specified in the publication) [Anethum foeniculum, Erythrina flabelliformis]; 0.574 mM for O2 (25°C, pH not specified in the publication) [Sphenostylis stenocarpa]; 0.575 mM for O2 (30°C, pH not specified in the publication) [Puccinellia nuttalliana]; 0.58 mM for O2 (25°C, pH not specified in the publication) [Deschampsia danthonioides]; 0.582 mM for O2 (30°C, pH not specified in the publication) [Panicum phragmitoides]; 0.586 mM for O2 (25°C, pH not specified in the publication) [Oryza glaberrima]; 0.587 mM for O2 (25°C, pH not specified in the publication) [Glycine canescens]; 0.587 mM for O2 (20°C, pH not specified in the publication) [Euphorbia microsphaera]; 0.589 mM for O2 (25°C, pH not specified in the publication) [Blitum petiolare]; 0.589 mM for O2 (30°C, pH not specified in the publication) [Poa palustris, Calamagrostis stricta subsp. inexpansa]; 0.592 mM for O2 (20°C, pH not specified in the publication) [Phaseolus coccineus]; 0.594 mM for O2 (25°C, pH not specified in the publication) [Calamagrostis canescens]; 0.595 mM for O2 (25°C, pH not specified in the publication) [Lolium giganteum]; 0.598 mM for O2 (25°C, pH not specified in the publication) [Chrysanthellum indicum]; 0.598 mM for O2 (20°C, pH not specified in the publication) [Tephrosia rhodesica]; 0.601 mM for O2 (25°C, pH not specified in the publication) [Calamagrostis nutkaensis]
KM: 0.608 mM for O2 (25°C, pH not specified in the publication) [Poa palustris, Calamagrostis stricta subsp. inexpansa]; 0.612 mM for O2 (25°C, pH not specified in the publication) [Oryza eichingeri]; 0.614 mM for O2 (25°C, pH not specified in the publication) [Calamagrostis arundinacea]; 0.62 mM for O2 (20°C, pH not specified in the publication) [Flueggea suffruticosa]; 0.622 mM for O2 (30°C, pH not specified in the publication) [Festuca pratensis]; 0.626 mM for O2 (25°C, pH not specified in the publication) [Artemisia vulgaris]; 0.64 mM for O2 (25°C, pH not specified in the publication) [Eragrostis tef]; 0.643 mM for O2 (20°C, pH not specified in the publication) [Calamagrostis arundinacea]; 0.645 mM for O2 (20°C, pH not specified in the publication) [Manihot esculenta]; 0.649 mM for O2 (30°C, pH not specified in the publication) [Pueraria montana]; 0.65 mM for O2 (30°C, pH not specified in the publication) [Lolium multiflorum]; 0.653 mM for O2 (25°C, pH not specified in the publication) [Agrostis scabra]; 0.655 mM for O2 (30°C, pH not specified in the publication) [Lolium giganteum]; 0.658 mM for O2 (25°C, pH not specified in the publication) [Triticum aestivum]; 0.659 mM for O2 (20°C, pH not specified in the publication) [Beta vulgaris]; 0.66 mM for O2 (25°C, pH not specified in the publication) [Glycine max]; 0.664 mM for O2 (20°C, pH not specified in the publication) [Triticum monococcum subsp. aegilopoides]; 0.665 mM for O2 (25°C, pH not specified in the publication) [Erythrina flabelliformis]; 0.665 mM for O2 (30°C, pH not specified in the publication) [Oryza eichingeri]; 0.667 mM for O2 (30°C, pH not specified in the publication) [Puccinellia distans]; 0.672 mM for O2 (20°C, pH not specified in the publication) [Poa palustris]; 0.676 mM for O2 (20°C, pH not specified in the publication) [Calamagrostis stricta subsp. inexpansa]; 0.679 mM for O2 (25°C, pH not specified in the publication) [Pueraria montana]; 0.686 mM for O2 (25°C, pH not specified in the publication) [Festuca pratensis]; 0.687 mM for O2 (25°C, pH not specified in the publication) [Panicum phragmitoides]; 0.69 mM for O2 (20°C, pH not specified in the publication) [Sphenostylis stenocarpa]; 0.693 mM for O2 (25°C, pH not specified in the publication) [Amphicarpaea bracteata]; 0.708 mM for O2 (20°C, pH not specified in the publication) [Eragrostis tef]; 0.717 mM for O2 (25°C, pH not specified in the publication) [Puccinellia nuttalliana]; 0.722 mM for O2 (30°C, pH not specified in the publication) [Puccinellia lemmonii]; 0.729 mM for O2 (20°C, pH not specified in the publication) [Hordeum murinum]; 0.732 mM for O2 (20°C, pH not specified in the publication) [Festuca pratensis]; 0.735 mM for O2 (30°C, pH not specified in the publication) [Calamagrostis nutkaensis]; 0.74 mM for O2 (25°C, pH not specified in the publication) [Lolium multiflorum]; 0.742 mM for O2 (30°C, pH not specified in the publication) [Oryza barthii x Oryza glaberrima]; 0.748 mM for O2 (20°C, pH not specified in the publication) [Bromus anomalus]; 0.75 mM for O2 (20°C, pH not specified in the publication) [Glycine canescens]; 0.753 mM for O2 (30°C, pH not specified in the publication) [Deschampsia danthonioides]; 0.757 mM for O2 (25°C, pH not specified in the publication) [Oryza longistaminata]; 0.766 mM for O2 (20°C, pH not specified in the publication) [Blitum petiolare]; 0.767 mM for O2 (30°C, pH not specified in the publication) [Glycine canescens]; 0.767 mM for O2 (20°C, pH not specified in the publication) [Calamagrostis nutkaensis, Citrullus ecirrhosus]; 0.768 mM for O2 (30°C, pH not specified in the publication) [Calamagrostis canescens]; 0.769 mM for O2 (20°C, pH not specified in the publication) [Oryza longistaminata]; 0.789 mM for O2 (30°C, pH not specified in the publication) [Agrostis stolonifera]; 0.789 mM for O2 (20°C, pH not specified in the publication) [Tephrosia candida]; 0.79 mM for O2 (30°C, pH not specified in the publication) [Artemisia vulgaris]; 0.797 mM for O2 (30°C, pH not specified in the publication) [Flueggea suffruticosa]
KM: 0.797 mM for O2 (20°C, pH not specified in the publication) [Oryza barthii x Oryza glaberrima]; 0.798 mM for O2 (30°C, pH not specified in the publication) [Hordeum murinum]; 0.8 mM for O2 (25°C, pH not specified in the publication) [Panicum amarum]; 0.8 mM for O2 (30°C, pH not specified in the publication) [Puccinellia maritima]; 0.802 mM for O2 (25°C, pH not specified in the publication) [Agrostis stolonifera]; 0.813 mM for O2 (30°C, pH not specified in the publication) [Eragrostis tef]; 0.834 mM for O2 (20°C, pH not specified in the publication) [Arctagrostis latifolia]; 0.844 mM for O2 (25°C, pH not specified in the publication) [Artemisia myriantha]; 0.849 mM for O2 (20°C, pH not specified in the publication) [Lolium rigidum]; 0.867 mM for O2 (20°C, pH not specified in the publication) [Oryza glumipatula]; 0.902 mM for O2 (30°C, pH not specified in the publication) [Euphorbia microsphaera]; 0.905 mM for O2 (25°C, pH not specified in the publication) [Triticum monococcum subsp. aegilopoides]; 0.91 mM for O2 (20°C, pH not specified in the publication) [Triticum aestivum]; 0.941 mM for O2 (20°C, pH not specified in the publication) [Musa velutina]; 0.945 mM for O2 (20°C, pH not specified in the publication) [Puccinellia nuttalliana]; 0.963 mM for O2 (20°C, pH not specified in the publication) [Chrysanthellum indicum]; 0.964 mM for O2 (20°C, pH not specified in the publication) [Lolium multiflorum]; 0.967 mM for O2 (30°C, pH not specified in the publication) [Erythrina flabelliformis]; 0.98 mM for O2 (20°C, pH not specified in the publication) [Panicum amarum]; 0.995 mM for O2 (30°C, pH not specified in the publication) [Calamagrostis arundinacea]; 1.001 mM for O2 (30°C, pH not specified in the publication) [Panicum dichotomiflorum]; 1.027 mM for O2 (20°C, pH not specified in the publication) [Puccinellia maritima]; 1.039 mM for O2 (20°C, pH not specified in the publication) [Nicotiana tabacum]; 1.067 mM for O2 (20°C, pH not specified in the publication) [Lolium giganteum]; 1.072 mM for O2 (20°C, pH not specified in the publication) [Oryza glaberrima]; 1.085 mM for O2 (20°C, pH not specified in the publication) [Calamagrostis canescens]; 1.09 mM for O2 (20°C, pH not specified in the publication) [Oryza eichingeri]; 1.112 mM for O2 (20°C, pH not specified in the publication) [Deschampsia danthonioides]; 1.117 mM for O2 (25°C, pH not specified in the publication) [Puccinellia lemmonii]; 1.126 mM for O2 (30°C, pH not specified in the publication) [Artemisia myriantha]; 1.131 mM for O2 (30°C, pH not specified in the publication) [Panicum amarum]; 1.189 mM for O2 (30°C, pH not specified in the publication) [Amphicarpaea bracteata]; 1.191 mM for O2 (20°C, pH not specified in the publication) [Puccinellia lemmonii]; 1.275 mM for O2 (20°C, pH not specified in the publication) [Panicum dichotomiflorum]; 1.312 mM for O2 (20°C, pH not specified in the publication) [Agrostis scabra]; 1.347 mM for O2 (20°C, pH not specified in the publication) [Agrostis stolonifera]; 1.39 mM for O2 (20°C, pH not specified in the publication) [Pueraria montana]; 1.535 mM for O2 (25°C, pH not specified in the publication) [Panicum dichotomiflorum]; 1.76 mM for O2 (20°C, pH not specified in the publication) [Oryza nivara]; 1.87 mM for O2 (20°C, pH not specified in the publication) [Panicum phragmitoides]; 2.03 mM for O2 (30°C, pH not specified in the publication) [Tephrosia rhodesica]
kcat: 1.3 s-1 for CO2 (20°C, pH not specified in the publication) [Oryza longistaminata, Oryza glumipatula, Euphorbia helioscopia, Tephrosia purpurea, Glycine max]; 1.4 s-1 for CO2 (20°C, pH not specified in the publication) [Oryza meridionalis, Oryza eichingeri, Oryza barthii x Oryza glaberrima]; 1.5 s-1 for CO2 (20°C, pH not specified in the publication) [Oryza glaberrima, Oryza punctata, Manihot esculenta, Tephrosia rhodesica, Glycine canescens]; 1.6 s-1 for CO2 (20°C, pH not specified in the publication) [Bromus anomalus, Oryza nivara, Agriophyllum squarrosum, Citrullus lanatus, Tephrosia candida]; 1.7 s-1 for CO2 (20°C, pH not specified in the publication) [Oryza sativa Japonica Group, Desmodium intortum, Pueraria montana, Sphenostylis stenocarpa, Phaseolus lunatus]; 1.8 s-1 for CO2 (20°C, pH not specified in the publication) [Calamagrostis stricta subsp. inexpansa, Elymus farctus, Triticum monococcum subsp. aegilopoides, Hordeum brachyantherum, Panicum amarum, Oryza sativa Indica Group, Musa velutina, Citrullus ecirrhosus]; 1.9 s-1 for CO2 (25°C, pH not specified in the publication) [Euphorbia helioscopia]; 1.9 s-1 for CO2 (20°C, pH not specified in the publication) [Artemisia myriantha, Desmodium cinereum]; 2 s-1 for CO2 (20°C, pH not specified in the publication) [Calamagrostis canescens, Flueggea suffruticosa, Desmodium psilocarpum]; 2.1 s-1 for CO2 (20°C, pH not specified in the publication) [Calamagrostis nutkaensis, Mercurialis annua, Amphicarpaea bracteata, Macrotyloma uniflorum, Phaseolus vulgaris]; 2.2 s-1 for CO2 (25°C, pH not specified in the publication) [Oryza longistaminata, Oryza sativa Indica Group, Tephrosia candida, Tephrosia rhodesica, Tephrosia purpurea]; 2.2 s-1 for CO2 (20°C, pH not specified in the publication) [Puccinellia nuttalliana, Calamagrostis foliosa, Hordeum murinum, Panicum phragmitoides, Beta vulgaris, Artemisia vulgaris, Lepidium campestre]; 2.3 s-1 for CO2 (20°C, pH not specified in the publication) [Erythrina flabelliformis]; 2.4 s-1 for CO2 (25°C, pH not specified in the publication) [Oryza glumipatula, Manihot esculenta]; 2.4 s-1 for CO2 (20°C, pH not specified in the publication) [Agrostis scabra, Blitum petiolare, Nicotiana tabacum, Panicum dichotomiflorum]; 2.5 s-1 for CO2 (25°C, pH not specified in the publication) [Calamagrostis canescens, Oryza eichingeri, Oryza barthii x Oryza glaberrima, Citrullus lanatus, Glycine max]; 2.5 s-1 for CO2 (20°C, pH not specified in the publication) [Euphorbia microsphaera]; 2.6 s-1 for CO2 (25°C, pH not specified in the publication) [Oryza meridionalis, Glycine canescens]; 2.6 s-1 for CO2 (20°C, pH not specified in the publication) [Chenopodiastrum murale, Oxybasis rubra, Lablab purpureus, Phaseolus carteri, Phaseolus coccineus]; 2.7 s-1 for CO2 (25°C, pH not specified in the publication) [Oryza nivara, Oryza glaberrima, Oryza punctata, Pueraria montana]; 2.7 s-1 for CO2 (20°C, pH not specified in the publication) [Calamagrostis arundinacea, Anethum foeniculum]; 2.8 s-1 for CO2 (25°C, pH not specified in the publication) [Panicum phragmitoides, Oryza sativa Japonica Group, Agriophyllum squarrosum, Sphenostylis stenocarpa]; 2.8 s-1 for CO2 (20°C, pH not specified in the publication) [Puccinellia distans, Deschampsia danthonioides]; 2.9 s-1 for CO2 (25°C, pH not specified in the publication) [Bromus anomalus, Hordeum brachyantherum]; 2.9 s-1 for CO2 (20°C, pH not specified in the publication) [Lolium rigidum, Triticum aestivum]; 3 s-1 for CO2 (25°C, pH not specified in the publication) [Desmodium cinereum]; 3 s-1 for CO2 (20°C, pH not specified in the publication) [Poa palustris, Lolium multiflorum, Chrysanthellum indicum]; 3.1 s-1 for CO2 (25°C, pH not specified in the publication) [Calamagrostis nutkaensis, Artemisia myriantha, Citrullus ecirrhosus, Panicum dichotomiflorum]; 3.2 s-1 for CO2 (25°C, pH not specified in the publication) [Panicum amarum, Musa velutina, Phaseolus carteri, Phaseolus lunatus]; 3.3 s-1 for CO2 (25°C, pH not specified in the publication) [Calamagrostis stricta subsp. inexpansa, Elymus farctus, Desmodium intortum]